A KEGG ortholog group

Reactions catalysed
  Taurine + H2O + 2 Ferricytochrome c <=> Sulfoacetaldehyde + Ammonia + 2 Ferrocytochrome c + 2 H+ (R01685)

Pathways
  Taurine and hypotaurine metabolism (map00430)
  Metabolic pathways (map01100)

Name of this ortholog: taurine dehydrogenase small subunit
KEGG ortholog K07255
Symbol: tauX
EC: 1.4.2.-

References
  Felux AK et al. Paracoccus denitrificans PD1222 utilizes hypotaurine via transamination followed  by spontaneous desulfination to yield acetaldehyde and, finally, acetate for growth. J Bacteriol 195:2921-30 (2013) doi:10.1128/JB.00307-13
